Ortholog: glycoprotein endo-alpha-1,2-mannosidase
KEGG ortholog K15538
Symbol: MANEA
EC: 3.2.1.130

[Functional classification]
KEGG Orthology (KO) > Not Included in Pathway or Brite > Unclassified: metabolism > Enzymes with EC numbers
Enzymes > 3. Hydrolases > 3.2  Glycosylases > 3.2.1  Glycosidases, i.e. enzymes that hydrolyse O- and S-glycosyl compounds > 3.2.1.130  glycoprotein endo-alpha-1,2-mannosidase

[Genes in model organisms]
Homo sapiens (human): MANEA
Mus musculus (house mouse): Manea
Rattus norvegicus (rat): Manea
Danio rerio (zebrafish): manea

[Cross-references]
GO: 0004569
CAZy: GH99

[References]
Hamilton SR et al. Intact {alpha}-1,2-endomannosidase is a typical type II membrane protein. Glycobiology 15:615-24 (2005) PMID:15677381
